Crygd (MGI:MGI:88524)
GO-CAM causal activity model. Organism: Mus musculus.

Annotated activities:
- Crygd acts causally upstream of or within lens development in camera-type eye [mutant phenotype: PMID 17652744]
- Crygd acts causally upstream of or within lens fiber cell differentiation [mutant phenotype: PMID 17652744]
- Crygd acts causally upstream of or within eye development [mutant phenotype: PMID 15037589]
- Crygd has structural constituent of eye lens [direct assay: PMID 17652744]
Other statements:
- Crygd (located in cytoplasm) [direct assay: PMID 17652744]
- Crygd (located in nucleus) [direct assay: PMID 17652744]